Type: peptide

Targets:
death receptor 4 [TNFRSF10A] (non-selective; human)
death receptor 5 [TNFRSF10B] (agonist, non-selective; pKd 7.2; human)

Ligand: TRAIL